Relations of Homo sapiens LRRK2 in PhosphoSitePlus, through Pathway Commons

LRRK2 controls phosphorylation of AKT1 [PMID 8978681, 9228007, 9445477, 9690513, 9722592, 10377409 and 1245 more]; AP2M1 [PMID 11877457, 16498080, 18158287, 18691976, 19664994, 19690332 and 17 more]; APP [PMID 8131745, 14722157, 17634293, 19602287, 21151996, 24275569 and 3 more]; DNAJC6 [PMID 18669648, 20363803, 20886841, 21712546, 22617229, 23186163 and 3 more]; DNM1L [PMID 23813973]; EZR [PMID 10893267, 10970850, 11146558, 14504278, 14993232, 15197272 and 49 more]; FZD3 [PMID 32641508]; HDAC3 [PMID 15805470, 18452278, 19276368, 19690332, 20071362, 21712546 and 14 more]; LARS1 [PMID 30411383]; MAP3K5 [PMID 15755722, 15782121, 17671211, 17937911, 19004820, 19287004 and 11 more]; MAPT [PMID 8858002, 9062903, 9614189, 9716264, 9735171, 9771888 and 201 more]; MSN [PMID 9516463, 10480873, 11146558, 14504278, 15634677, 15676024 and 25 more]; NSF [PMID 26758690]; RAB10 [PMID 20736484, 23312004, 23836654, 24719451, 27251275, 28860483 and 11 more]; RAB5B [PMID 25605758]; RAB8A [PMID 23312004, 27251275, 30709905, 31292254, 32017888, 32227113 and 5 more]; RDX [PMID 11146558, 14504278, 15676024, 17447891, 19255442, 19395553 and 14 more]; RPS11 [PMID 23312004, 24725412, 25814448]; RPS15 [PMID 21406692, 23312004, 24725412, 27251275]; SNAPIN [PMID 23949442]; SQSTM1 [PMID 29519959]; TP53 [PMID 9315650, 9571186, 19819244, 26384650, 27914807].
LRRK2 has its phosphorylation controlled by CDK5 [PMID 26930193]; PRKACA [PMID 20058876, 20071362, 20108944, 20642453, 20659021, 21060682 and 41 more].